One subsystem of OptFlux repository model iLC915, a genome-scale metabolic model of Komagataella phaffii GS115: 11 reactions and 22 genes.

reaction | equation | compartment | EC | gene rule | PMID
Phosphatidylinositol glycan | G00149 + Dolichyl phosphate D-mannose <=> Dolichyl phosphate + G00140 | Golgi apparatus | - | PAS_chr2-2_0125 | -
UDP-N-acetyl-D-glucosamine:phosphatidylinositol | 1-Phosphatidyl-D-myo-inositol_C11H17O13PR2 + UDP-N-acetyl-D-glucosamine_C17H27N3O17P2 => UDP_C9H14N2O12P2 + G00143 | endoplasmic reticulum | - | PAS_chr2-1_0303 or PAS_chr1-4_0470 | -
N-acetylglucosaminylphosphatidylinositol deacetylase | H2O_H2O + G00143 => Acetate_C2H4O2 + G00144 | endoplasmic reticulum | - | PAS_chr1-1_0044 | -
Phosphatidylinositol glycan | Palmitoyl-CoA_C37H66N7O17P3S + G00144 <=> G00145 + CoA_C21H36N7O16P3S | endoplasmic reticulum | - | PAS_chr3_0369 | -
Phosphatidylinositol glycan | G00145 + Dolichyl phosphate D-mannose => G00146 + Dolichyl phosphate | endoplasmic reticulum | - | ((((((((((((PAS_chr3_0929 or PAS_chr3_0882) or PAS_chr3_0620) or PAS_chr3_0999) or PAS_chr3_0386) or PAS_chr2-2_0036) or PAS_chr2-2_0039) or PAS_chr4_0471) or PAS_chr4_0451) or PAS_chr2-1_0549) or PAS_chr4_0450) or PAS_chr1-4_0696) or PAS_chr1-4_0475) or PAS_c034_0037 | -
Phosphatidylinositol glycan | Dolichyl phosphate D-mannose + G00149 <=> Dolichyl phosphate + G00140 | endoplasmic reticulum | - | (((((((((((((PAS_chr3_0929 or PAS_chr3_0882) or PAS_chr3_0620) or PAS_chr3_0999) or PAS_chr3_0386) or PAS_chr2-2_0036) or PAS_chr2-2_0125) or PAS_chr2-2_0039) or PAS_chr4_0471) or PAS_chr4_0451) or PAS_chr2-1_0549) or PAS_chr4_0450) or PAS_chr1-4_0696) or PAS_chr1-4_0475) or PAS_chr1-4_0417 | -
Phosphatidylinositol glycan | G00146 + Phosphatidylethanolamine_C7H12NO8PR2 => Diacylglycerol_C5H6O5R2 + G00147 | endoplasmic reticulum | - | - | -
Phosphatidylinositol glycan | Dolichyl phosphate D-mannose + G00147 => Dolichyl phosphate + G00148 | endoplasmic reticulum | - | (((((((((((((PAS_chr3_0929 or PAS_chr3_0882) or PAS_chr3_0620) or PAS_chr3_0999) or PAS_chr3_0386) or PAS_chr2-2_0036) or PAS_chr2-2_0039) or PAS_chr4_0471) or PAS_chr4_0451) or PAS_chr2-1_0549) or PAS_chr4_0450) or PAS_chr1-4_0696) or PAS_chr1-4_0475) or PAS_chr1-4_0417) or PAS_c034_0037 | -
Phosphatidylinositol glycan | Dolichyl phosphate D-mannose + G00148 => Dolichyl phosphate + G00149 | endoplasmic reticulum | - | (((((((((((((PAS_chr3_0929 or PAS_chr3_0882) or PAS_chr3_0620) or PAS_chr3_0999) or PAS_chr3_0386) or PAS_chr2-2_0036) or PAS_chr2-2_0125) or PAS_chr2-2_0039) or PAS_chr4_0471) or PAS_chr4_0451) or PAS_chr2-1_0549) or PAS_chr4_0450) or PAS_chr1-4_0696) or PAS_chr1-4_0475) or PAS_chr1-4_0417 | -
Phosphatidylinositol glycan | G00149 + Phosphatidylethanolamine_C7H12NO8PR2 => Diacylglycerol_C5H6O5R2 + G13044 | endoplasmic reticulum | - | PAS_chr1-4_0381 | -
Phosphatidylinositol glycan | (GlcN)1 (Ino(acyl)-P)1 (Man)4 (EtN)2 (P)2 + Phosphatidylethanolamine_C7H12NO8PR2 <=> Diacylglycerol_C5H6O5R2 + (GlcN)1 (Ino(acyl)-P)1 (Man)4 (EtN)3 (P)3 | cytoplasm | - | PAS_chr2-2_0076 | -

Subsystem: Glycosylphosphatidylinositol(GPI)-anchor biosynthesis